Transcription factor: Antp (Antennapedia)
Organism: Drosophila melanogaster
Source: DroID transcription factor to gene interactions

Targets from REDfly-18-JAN-11 (4):
Antp, ap, tsh, ss
